Regulon: RbsR regulon
Organism: Ralstonia pickettii 12J
Source: RegPrecise 3
Regulator type: Transcription factor
Regulation mode: repressor
Size: 5 genes in 1 operons
Method: comparative genomics reconstruction; positions are relative to the first gene's start codon
Biological process: Ribose utilization
Effector: Ribose
Regulator family: LacI
Regulator locus tag: Rpic_0879
Regulog: RbsR - Ralstonia

Regulated operons:
Operon rbsB-rbsA-rbsC-rbsR-rbsK
  Site: GTACGCAAACGTTTGCGAAG at -119 (score 6.9)
  rbsB (Rpic_0882): Ribose ABC transport system, periplasmic ribose-binding protein RbsB (TC 3.A.1.2.1)
  rbsA (Rpic_0881): Ribose ABC transport system, ATP-binding protein RbsA (TC 3.A.1.2.1)
  rbsC (Rpic_0880): Ribose ABC transport system, permease protein RbsC (TC 3.A.1.2.1)
  rbsR (Rpic_0879): Transcriptional repressor of ribose utilization, LacI family
  rbsK (Rpic_0878): Ribokinase (EC 2.7.1.15)
